MNXR206078: reaction in the MetaNetX namespace

Reaction: PMF (MNXM01) [side 1] + Methionyl-Tryptophanyl-Phenylalanine (MNXM1560680) [side 1] = PMF (MNXM01) [side 2] + Methionyl-Tryptophanyl-Phenylalanine (MNXM1560680) [side 2]
Mass and charge balanced. Transport between compartments.

The same reaction in each source database:
- VMH METTRPPHEt: h [extracellular] + Methionyl-Tryptophanyl-Phenylalanine [extracellular] => h [cytosol] + Methionyl-Tryptophanyl-Phenylalanine [cytosol]
